GBP2: innate immunity interactions
Curated in InnateDB. Organism: Homo sapiens.

- EGR1 interacts with GBP2 (physical association; GBP2 dna). chromatin immunoprecipitation assay, prostate cancer cell line, PMID 19032775